A human disease entry

Drugs
Trabectedin
Doxorubicin hydrochloride
Pazopanib hydrochloride
Olaratumab
Eribulin mesylate
Tazemetostat hydrobromide

Name of this disease: Soft tissue sarcomas
KEGG disease H02427
Category: Cancer

Soft-tissue sarcomas (STS) are a rare and heterogeneous group of tumors with mesenchymal origin, including muscle, endothelium, cartilage. Several common STSs have harbored translocations, which represent clinical targets. In addition to translocations, other genomic changes and epigenetic mechanisms have been shown to be involved in the histogenesis of STS.

Subgroups
Fibrosarcoma
Rhabdomyosarcoma
Leiomyosarcoma
Well-differentiated liposarcoma
Myxoid liposarcoma
Round-cell liposarcoma
Pleomorphic liposarcoma
Hemangiosarcoma
Epithelioid hemangiosarcoma
Kaposi sarcoma
Neurofibrosarcoma
Malignant peripheral nerve sheath tumor
Synovial sarcoma
Extraskeletal osteosarcoma
Extraskeletal myxoid chondrosarcoma
Ewing sarcoma
Alveolar soft part sarcoma
Epithelioid sarcoma
Clear cell sarcoma of soft tissue
Angiosarcoma
Undifferentiated high-grade pleomorphic sarcoma

Classification
Human diseases in ICD-11 classification > 02 Neoplasms > Malignant neoplasms, except primary neoplasms of lymphoid, haematopoietic, central nervous system or related tissues > Malignant neoplasms, stated or presumed to be primary, of specified sites, except of lymphoid, haematopoietic, central nervous system or related tissues > Malignant mesenchymal neoplasms > 2B55  Rhabdomyosarcoma, primary site
Human diseases in ICD-11 classification > 02 Neoplasms > Malignant neoplasms, except primary neoplasms of lymphoid, haematopoietic, central nervous system or related tissues > Malignant neoplasms, stated or presumed to be primary, of specified sites, except of lymphoid, haematopoietic, central nervous system or related tissues > Malignant mesenchymal neoplasms > 2B5A  Synovial sarcoma, primary site

Cross-references
ICD-11: 2B55 2B5A
MeSH: D012509

References
Vodanovich DA and M Choong PF. Soft-tissue Sarcomas. Indian J Orthop 52:35-44 (2018) doi:10.4103/ortho.IJOrtho_220_17
Soini Y. Epigenetic and genetic changes in soft tissue sarcomas: a review. APMIS 124:925-934 (2016) doi:10.1111/apm.12600
Moley JF and Eberlein TJ. Soft-tissue sarcomas. Surg Clin North Am 80:687-708 (2000) doi:10.1016/s0039-6109(05)70207-3
Oda Y et al. Soft tissue sarcomas: From a morphological to a molecular biological approach. Pathol Int 67:435-446 (2017) doi:10.1111/pin.12565
Ratan R and Patel SR. Chemotherapy for soft tissue sarcoma. Cancer 122:2952-60 (2016) doi:10.1002/cncr.30191
Meyer M and Seetharam M. First-Line Therapy for Metastatic Soft Tissue Sarcoma. Curr Treat Options Oncol 20:6 (2019) doi:10.1007/s11864-019-0606-9
Walczak BE and Irwin RB. Sarcoma chemotherapy. J Am Acad Orthop Surg 21:480-91 (2013) doi:10.5435/JAAOS-21-08-480
Wustrack R et al. Molecular Markers in Bone and Soft-Tissue Tumors. JBJS Rev 4:01874474-201608000-00005 (2016) doi:10.2106/JBJS.RVW.15.00092
